Reactions and enzymes of one metabolic pathway
- cellulose synthase (UDP-forming) (EC 2.4.1.12) [Escherichia coli K-12 bcsA; Arabidopsis thaliana CESA1, CESA2, CESA3, CESA4, CESA5, CESA6, CESA7, CESA8, CESA9, CESA10]; xyloglucan 4-glucosyltransferase (EC 2.4.1.168): UDPglucose + (1,4-beta-D-glucosyl)n = UDP + (1,4-beta-D-glucosyl)n+1
   note: natural substrates, polymer
   ids: KEGG R02889,R06023; MetaCyc CELLULOSE-SYNTHASE-UDP-FORMING-RXN,RXN-12419; BRENDA BS354131
- xyloglucan 6-xylosyltransferase (EC 2.4.2.39) [Arabidopsis thaliana XXT1, XXT2, XXT3, XXT4, XXT5]: GXGG xylogulcan + UDP-alpha-D-xylose = XXXG xylogulcan + UDP + H+
   note: natural substrates
   ids: MetaCyc RXN-12415
- xyloglucan 6-xylosyltransferase (EC 2.4.2.39) [Arabidopsis thaliana XXT1, XXT2, XXT3, XXT4, XXT5]: 1,4-beta-D-glucan + UDP-alpha-D-xylose = GXGG xylogulcan + UDP
   note: natural substrates, polymer
   ids: MetaCyc RXN-9461
- no enzyme assigned: UDP-alpha-D-galactose + XXLG xylogulcan = XLLG xylogulcan + UDP
   note: natural substrates
   ids: MetaCyc RXN-12418
- no enzyme assigned: UDP-alpha-D-galactose + XXXG xylogulcan = XXLG xylogulcan + UDP
   note: natural substrates
   ids: MetaCyc RXN-9462
-  (EC 2.4.1): GDP-beta-L-fucose + XLLG xylogulcan = XLFG xylogulcan + GDP + H+
   note: natural substrates
   ids: MetaCyc RXN-9463
Gene names in square brackets are Swiss-Prot proteins with that EC number.

Pathway: xyloglucan biosynthesis (MetaCyc pathway; reactions matched in BKMS-react)